C'-(3-Indolyl)-glycerol 3-phosphate (cpd29667) in ModelSEED biochemistry

formula C11H13NO6P, charge -1

BiGG 3ig3p

Formed in:
- 2 H+ + 1-(2-carboxyphenylamino)-1-deoxyribulose 5-phosphate <=> H2O + CO2 + C'-(3-Indolyl)-glycerol 3-phosphate (rxn30035, EC 4.1.1.48)
Consumed in:
- L-Serine + C'-(3-Indolyl)-glycerol 3-phosphate <=> H2O + L-Tryptophan + H+ + Glyceraldehyde3-phosphate (rxn30066, EC 4.2.1.20)
- C'-(3-Indolyl)-glycerol 3-phosphate <=> H+ + Glyceraldehyde3-phosphate + indol (rxn30067, EC 4.2.1.20)
- L-Serine + C'-(3-Indolyl)-glycerol 3-phosphate <=> H2O + L-Tryptophan + sn-glycero-3-Phospho-1-inositol (rxn30202)